Pathway figure: Main branches ofWnt signalling pathways in neuronal development
Paper: WNT signaling in neuronal maturation and synaptogenesis. Silvana B. Rosso, et al. Front Cell Neurosci. 2013;7:103. PMC3701138, F1
Candidate Homo sapiens genes, from OCR of the figure and alias matching: ROR2, RYK, LRP6, LRP5, CTNNB1, CDH2, RHO

Caption: The main branches ofWnt signalling pathways in neuronal development. Wnt factors bind to their classical receptor Frizzleds (Fz) or interact with tyrosine kinase receptors such as RYK, ROR2, and also IGF1R depending on the cellular context. In the canonical or WNT/β-catenin pathway Wnt also interacts with the LRP5/6 co-receptor and activates Dvl that contains three domains involving in different neuronal functions. Activation of Dvl mainly results in the GSK3β inhibition and the β-catenin accumulation in the cytosol which translocates to the nucleus where it activates specific gene transcription. Divergent pathways have been shown to control axon and dendrite morphology and presynaptic function. In the planar cell polarity (PCP) pathway Wnt binds to Fz and activates Dvl, which in turns signals to small Rho-GTPases proteins. Activation of Rac induces changes in the activity of JNK leading to changes in the cytoskeleton. This cascade was implied in dendrite development and complexity. In the Wnt/calcium pathway, activation of Dvl induces the increase of intracellular level of calcium and activation of PKC and CamKII affecting the transcription of NF-AT nuclear factor. However, divergent cascades involving the activation of CamKII have been identified to modulate neuronal polarity, dendritic spines morphology and synapses.
